N-(1,3-dimethylbutyl)-N'-phenyl-1,4-phenylenediamine
Homo sapiens, Comparative Toxicogenomics Database, MeSH C016096

N-(1,3-dimethylbutyl)-N'-phenyl-1,4-phenylenediamine results in increased expression of mRNA:
- ATG5, BECN1, CASP3, CYCS (PMID 39983890)

N-(1,3-dimethylbutyl)-N'-phenyl-1,4-phenylenediamine results in increased expression of protein:
- BAX, BECN1, SQSTM1 (PMID 39983890)

N-(1,3-dimethylbutyl)-N'-phenyl-1,4-phenylenediamine results in increased activity of protein:
- CASP9, CAT (PMID 39983890)
- RXRA (PMID 37642336)

N-(1,3-dimethylbutyl)-N'-phenyl-1,4-phenylenediamine results in decreased phosphorylation of protein:
- AKT1, MTOR (PMID 39983890)

N-(1,3-dimethylbutyl)-N'-phenyl-1,4-phenylenediamine results in decreased expression of protein:
- BCL2 (PMID 39983890)

Interactions in context:
- ACYP2 gene SNP affects the susceptibility to N-(1,3-dimethylbutyl)-N'-phenyl-1,4-phenylenediamine (PMID 25622337)
- 2-(4-morpholinyl)-8-phenyl-4H-1-benzopyran-4-one promotes the reaction [N-(1,3-dimethylbutyl)-N'-phenyl-1,4-phenylenediamine results in decreased expression of BCL2 protein] (PMID 39983890)
- Acetylcysteine inhibits the reaction [N-(1,3-dimethylbutyl)-N'-phenyl-1,4-phenylenediamine results in increased expression of BECN1 protein] (PMID 39983890)
- Acetylcysteine inhibits the reaction [N-(1,3-dimethylbutyl)-N'-phenyl-1,4-phenylenediamine results in increased cleavage of CASP3 protein] (PMID 39983890)
- N-(1,3-dimethylbutyl)-N'-phenyl-1,4-phenylenediamine results in increased activity of and results in increased cleavage of CASP3 protein (PMID 39983890)
- DCDC2C gene SNP affects the susceptibility to N-(1,3-dimethylbutyl)-N'-phenyl-1,4-phenylenediamine (PMID 25622337)
- Acetylcysteine inhibits the reaction [N-(1,3-dimethylbutyl)-N'-phenyl-1,4-phenylenediamine results in decreased phosphorylation of MTOR protein] (PMID 39983890)
- RAPGEF4 gene SNP affects the susceptibility to N-(1,3-dimethylbutyl)-N'-phenyl-1,4-phenylenediamine (PMID 25622337)
- SLC2A13 gene SNP affects the susceptibility to N-(1,3-dimethylbutyl)-N'-phenyl-1,4-phenylenediamine (PMID 25622337)
- Chloroquine promotes the reaction [N-(1,3-dimethylbutyl)-N'-phenyl-1,4-phenylenediamine results in increased expression of SQSTM1 protein] (PMID 39983890)

Effects on cell and tissue processes:
- N-(1,3-dimethylbutyl)-N'-phenyl-1,4-phenylenediamine results in increased apoptotic process, in Neurons, Cell Line, Transformed (PMID 39983890)
- N-(1,3-dimethylbutyl)-N'-phenyl-1,4-phenylenediamine results in increased catalase activity, in Neurons, Cell Line, Transformed (PMID 39983890)
- [N-(1,3-dimethylbutyl)-N'-phenyl-1,4-phenylenediamine results in increased catalase activity] which results in increased activity of CAT protein, in Neurons, Cell Line, Transformed (PMID 39983890)
- N-(1,3-dimethylbutyl)-N'-phenyl-1,4-phenylenediamine results in decreased cellular metabolic process, in Neurons, Cell Line, Transformed (PMID 39983890)
- N-(1,3-dimethylbutyl)-N'-phenyl-1,4-phenylenediamine affects glutathione metabolic process, in Neurons, Cell Line, Transformed (PMID 39983890)
- [N-(1,3-dimethylbutyl)-N'-phenyl-1,4-phenylenediamine affects glutathione metabolic process] which results in decreased abundance of Glutathione, in Neurons, Cell Line, Transformed (PMID 39983890)
- N-(1,3-dimethylbutyl)-N'-phenyl-1,4-phenylenediamine results in increased lipid oxidation, in Neurons, Cell Line, Transformed (PMID 39983890)
- [N-(1,3-dimethylbutyl)-N'-phenyl-1,4-phenylenediamine results in increased lipid oxidation] which results in increased abundance of Malondialdehyde, in Neurons, Cell Line, Transformed (PMID 39983890)
- N-(1,3-dimethylbutyl)-N'-phenyl-1,4-phenylenediamine affects mitochondrion organization, in Neurons, Cell Line, Transformed, Mitochondria (PMID 39983890)
- N-(1,3-dimethylbutyl)-N'-phenyl-1,4-phenylenediamine results in increased negative regulation of cell population proliferation, in HEK293 Cells (PMID 29555536)
- N-(1,3-dimethylbutyl)-N'-phenyl-1,4-phenylenediamine results in increased reactive oxygen species metabolic process, in Neurons, Cell Line, Transformed (PMID 39983890)
- [N-(1,3-dimethylbutyl)-N'-phenyl-1,4-phenylenediamine results in increased reactive oxygen species metabolic process] which results in increased abundance of Reactive Oxygen Species, in Neurons, Cell Line, Transformed (PMID 39983890)
- N-(1,3-dimethylbutyl)-N'-phenyl-1,4-phenylenediamine affects regulation of mitochondrial membrane potential, in Neurons, Cell Line, Transformed, Mitochondria (PMID 39983890)
- N-(1,3-dimethylbutyl)-N'-phenyl-1,4-phenylenediamine results in decreased superoxide dismutase activity, in Neurons, Cell Line, Transformed (PMID 39983890)
